Taurine
Salmo salar, Comparative Toxicogenomics Database, MeSH D013654

Effects on cell and tissue processes:
- [Chlorpyrifos results in decreased cysteine biosynthetic process] which results in decreased abundance of Taurine, in Hepatocytes (PMID 31536758)
- [Dichlorodiphenyl Dichloroethylene affects regulation of cellular amino acid metabolic process] which results in decreased abundance of Taurine, in Hepatocytes, Cells, Cultured (PMID 29148584)
